Reaction: PMF (MNXM01) [side 1] + tyramine (MNXM603) [side 1] = PMF (MNXM01) [side 2] + tyramine (MNXM603) [side 2]
Mass and charge balanced. Transport between compartments.
Compounds:
- PMF (MNXM01; mnx:PMF), H, charge 1, SMILES [H+]
- tyramine (MNXM603; chebi:327995), C8H12NO, charge 1, SMILES [NH3+]CCC1=CC=C(O)C=C1

The same reaction in each source database:
- BiGG: H+ [extracellular] + Tyramine [extracellular] = H+ [cytosol] + Tyramine [cytosol]
- ModelSEED: H+ [outside] + Tyramine [outside] = H+ [inside] + Tyramine [inside]
- VMH: h [extracellular] + Tyramine [extracellular] => h [cytosol] + Tyramine [cytosol]
- VMH: h [periplasm] + Tyramine [periplasm] => h [cytosol] + Tyramine [cytosol]
- VMH: h [cytosol] + Tyramine [cytosol] => h [extracellular] + Tyramine [extracellular]

Names: Tyraminium Proton Symport, Cytosol; Tyramine transport in via proton symport

Source identifiers: BiGG TYMte2, ModelSEED rxn05686, VMH TYMt2r, VMH TYMt2rpp, VMH TYMte2
MetaNetX MNXR134980
